Organism: Homo sapiens

Steps (the source gives no order; links and order are inferred where one step's product is used by another):

Reaction 1: Complex assembly
Inputs: IL6RA [integral to membrane] + IL6 [extracellular region]
Outputs: IL6/IL6RA [integral to membrane]
Where:
  IL6/IL6RA = complex of IL6RA, IL6
Evidence (PubMed): 3136546, 2788034, 12829785
Leads to: step 34, step 2, step 35

Reaction 2: Complex assembly
Inputs: gp130 (dimer)/JAK1/JAK1/LMO4 + 2 IL6/IL6RA
Outputs: IL6/IL6RA/gp130 (dimer)/JAK1/JAK1/LMO4 {active, form 2}
Location: integral to membrane
Inhibitors (-): PTPEC (PTPRE)
Where:
  gp130 (dimer)/JAK1/JAK1/LMO4 = complex of 2 gp130 (IL6ST), 2 JAK1, LMO4
  IL6/IL6RA/gp130 (dimer)/JAK1/JAK1/LMO4 {active, form 2} = complex of 2 gp130 (IL6ST) {active, O4'-phospho-L-tyrosine at 759, O4'-phospho-L-tyrosine at 767, O4'-phospho-L-tyrosine at 814, O4'-phospho-L-tyrosine at 905, O4'-phospho-L-tyrosine at 915}, 2 IL6RA, 2 IL6, 2 JAK1 {active, O4'-phospho-L-tyrosine at 1022, O4'-phospho-L-tyrosine at 1023}, LMO4
Evidence (PubMed): 7875298, 11251120, 1662392, 15677447, 9590172, 16254248, 9295319, 2261637, 10605021, 10859312, 8083235, 8272872, 9973404, 16774741, 15722452, 11120832, 7537214, 2788034, 11468294, 8467812, 12829785, 8511589
Leads to: step 8, step 7, step 23, step 31, step 9, step 3, step 17, step 13, step 22, step 24

Reaction 3
Inputs: VAV1
Outputs: VAV1 {active, O4'-phospho-L-tyrosine}
Location: cytoplasm
Catalyst: IL6/IL6RA/gp130 (dimer)/JAK1/JAK1/LMO4 {active, form 2} [integral to membrane]
Evidence (PubMed): 10727406
Leads to: step 4

Reaction 4
Inputs: RAC1/GDP {inactive, form 1} + GTP
Outputs: GDP + RAC1/GTP {active, form 1}
Catalyst: VAV1 {active, O4'-phospho-L-tyrosine} [cytoplasm]
Where:
  RAC1/GDP {inactive, form 1} = complex of Rac1, GDP
  RAC1/GTP {active, form 1} = complex of Rac1, GTP
Evidence (PubMed): 10727406, 11335711
Leads to: step 5

Reaction 5
Inputs: MKK4 (MAP2K4)
Outputs: MKK4 (MAP2K4) {active, O-phospho-L-threonine at 261}
Location: cytoplasm
Catalyst: RAC1/GTP {active, form 1}
Evidence (PubMed): 10727406
Leads to: step 6

Reaction 6
Inputs: nPKC-delta (PRKCD)
Outputs: nPKC-delta (PRKCD) {active, O-phospho-L-threonine at 507}
Catalyst: MKK4 (MAP2K4) {active, O-phospho-L-threonine at 261} [cytoplasm]
Evidence (PubMed): 11335711
Leads to: step 9

Reaction 7: Complex assembly
Inputs: IL6/IL6RA/gp130 (dimer)/JAK1/JAK1/LMO4 {active, form 2} [integral to membrane] + SOCS3 {active, O4'-phospho-L-tyrosine at 204, O4'-phospho-L-tyrosine at 221}
Outputs: IL6/IL6RA/gp130 (dimer)/JAK1/JAK1/LMO4/SOCS3 {active} [integral to membrane]
Where:
  IL6/IL6RA/gp130 (dimer)/JAK1/JAK1/LMO4/SOCS3 {active} = complex of SOCS3 {active, O4'-phospho-L-tyrosine at 204, O4'-phospho-L-tyrosine at 221}, 2 gp130 (IL6ST) {active, O4'-phospho-L-tyrosine at 759, O4'-phospho-L-tyrosine at 767, O4'-phospho-L-tyrosine at 814, O4'-phospho-L-tyrosine at 905, O4'-phospho-L-tyrosine at 915}, 2 IL6RA, 2 IL6, 2 JAK1 {active, O4'-phospho-L-tyrosine at 1022, O4'-phospho-L-tyrosine at 1023}, LMO4
Evidence (PubMed): 10777583
Leads to: step 8, step 9, step 22

Reaction 8
Inputs: SHP2 (PTPN11)
Outputs: SHP2 (PTPN11) {active, O4'-phospho-L-tyrosine}
Catalyst: IL6/IL6RA/gp130 (dimer)/JAK1/JAK1/LMO4 {active, form 2} [integral to membrane]
Inhibitors (-): IL6/IL6RA/gp130 (dimer)/JAK1/JAK1/LMO4/SOCS3 {active} [integral to membrane]
Evidence (PubMed): 9794795, 12754506
Leads to: step 26

Reaction 9
Inputs: STAT3
Outputs: STAT3 {active, O4'-phospho-L-tyrosine at 705, O-phospho-L-serine at 727} [cytoplasm]
Catalyst: nPKC-delta (PRKCD) {active, O-phospho-L-threonine at 507} | IL6/IL6RA/gp130 (dimer)/JAK1/JAK1/LMO4 {active, form 2} [integral to membrane]
Inhibitors (-): IL6/IL6RA/gp130 (dimer)/JAK1/JAK1/LMO4/SOCS3 {active} [integral to membrane]
Evidence (PubMed): 9880505, 8662591, 8272872, 15677447, 12361954, 12754507, 10446219, 8626374, 7537214, 12754505, 7678052, 12754506, 8164674, 8140422, 11335711
Leads to: step 10

Reaction 10: Complex assembly
Inputs: 2 STAT3 {active, O4'-phospho-L-tyrosine at 705, O-phospho-L-serine at 727} [cytoplasm]
Outputs: STAT3 (dimer) {active, form 1} [nucleus]
Where:
  STAT3 (dimer) {active, form 1} = complex of 2 STAT3 {O4'-phospho-L-tyrosine at 705, O-phospho-L-serine at 727}
Evidence (PubMed): 7537214, 9590172, 15935617
Leads to: step 14, step 11, step 39, step 15, step 40, step 12, step 16, step 17, step 18, step 13, step 19, step 20, step 21, cell survival, macrophage differentiation, cell cycle arrest

Reaction 11: Gene expression
Product: RANKL (TNFSF11)
Activators (+): STAT3 (dimer) {active, form 1} [nucleus]
Evidence (PubMed): 10383440
Leads to: bone resorption

Reaction 12: Gene expression
Product: BCL-X(L) (BCL2L1)
Activators (+): the process Plasma Cell Myeloma | STAT3 (dimer) {active, form 1} [nucleus]
Evidence (PubMed): 10023775
Leads to: cell survival

Reaction 13: Complex assembly
Inputs: STAT3 (dimer) {active, form 1} + FOXO1 {active}
Outputs: STAT3 (dimer)/FOXO1 {active}
Location: nucleus
Catalyst: IL6/IL6RA/gp130 (dimer)/JAK1/JAK1/LMO4 {active, form 2} [integral to membrane]
Where:
  STAT3 (dimer)/FOXO1 {active} = complex of FOXO1, 2 STAT3 {O4'-phospho-L-tyrosine at 705, O-phospho-L-serine at 727}
Evidence (PubMed): 12456685
Leads to: step 30

Reaction 14: Gene expression
Product: IRF1
Activators (+): STAT3 (dimer) {active, form 1} [nucleus]
Evidence (PubMed): 7523403

Reaction 15: Gene expression
Product: CRP
Activators (+): STAT3 (dimer) {active, form 1} [nucleus]
Evidence (PubMed): 8621622

Reaction 16: Gene expression
Product: FGG
Activators (+): STAT3 (dimer) {active, form 1} [nucleus]
Evidence (PubMed): 7678052

Reaction 17: Complex assembly
Inputs: PIAS3/MITF + STAT3 (dimer) {active, form 1} [nucleus]
Outputs: MITF {O-phospho-L-serine at 409} + STAT3 (dimer)/PIAS3 {inactive} [nucleus]
Catalyst: IL6/IL6RA/gp130 (dimer)/JAK1/JAK1/LMO4 {active, form 2} [integral to membrane]
Where:
  PIAS3/MITF = complex of MITF, PIAS3
  STAT3 (dimer)/PIAS3 {inactive} = complex of PIAS3, 2 STAT3 {O4'-phospho-L-tyrosine at 705, O-phospho-L-serine at 727}
Evidence (PubMed): 15572665, 9388184

Reaction 18: Gene expression
Product: HSP90B1
Activators (+): CEBPB | STAT3 (dimer) {active, form 1} [nucleus]

Reaction 19: Gene expression
Product: CEBPD
Activators (+): STAT3 (dimer) {active, form 1} [nucleus]
Evidence (PubMed): 9163525

Reaction 20: Gene expression
Product: JunB
Activators (+): the process positive regulation of NF-kappaB transcription factor activity | STAT3 (dimer) {active, form 1} [nucleus]
Evidence (PubMed): 7898939, 8537375

Reaction 21: Gene expression
Product: MYC
Activators (+): STAT3 (dimer) {active, form 1} [nucleus]
Evidence (PubMed): 9874564

Reaction 22
Inputs: STAT1
Outputs: STAT1 {active, O4'-phospho-L-tyrosine at 701} [cytoplasm]
Catalyst: IL6/IL6RA/gp130 (dimer)/JAK1/JAK1/LMO4 {active, form 2} [integral to membrane]
Inhibitors (-): IL6/IL6RA/gp130 (dimer)/JAK1/JAK1/LMO4/SOCS3 {active} [integral to membrane]
Evidence (PubMed): 7537214, 8662591, 12754505, 8272872, 12754506, 8164674
Leads to: step 23

Reaction 23: Complex assembly
Inputs: PIAS1 + STAT1 {active, O4'-phospho-L-tyrosine at 701} [cytoplasm]
Outputs: STAT1/PIAS1 {inactive}
Catalyst: IL6/IL6RA/gp130 (dimer)/JAK1/JAK1/LMO4 {active, form 2} [integral to membrane]
Where:
  STAT1/PIAS1 {inactive} = complex of PIAS1, STAT1 {O4'-phospho-L-tyrosine at 701}
Evidence (PubMed): 9724754

Reaction 24: Complex assembly
Inputs: IL6/IL6RA/gp130 (dimer)/JAK1/JAK1/LMO4 {active, form 2} [integral to membrane] + Hck
Outputs: IL6/IL6RA/gp130 (dimer)/JAK1/JAK1/LMO4/Hck {active} [integral to membrane]
Where:
  IL6/IL6RA/gp130 (dimer)/JAK1/JAK1/LMO4/Hck {active} = complex of 2 gp130 (IL6ST) {active, O4'-phospho-L-tyrosine at 759, O4'-phospho-L-tyrosine at 767, O4'-phospho-L-tyrosine at 814, O4'-phospho-L-tyrosine at 905, O4'-phospho-L-tyrosine at 915}, 2 IL6RA, 2 IL6, 2 JAK1 {active, O4'-phospho-L-tyrosine at 1022, O4'-phospho-L-tyrosine at 1023}, LMO4, Hck {O4'-phospho-L-tyrosine}
Evidence (PubMed): 11689697
Leads to: step 25, step 26

Reaction 25
Inputs: GRB2/SOS1/GAB family
Outputs: GRB2/SOS1/GAB family {active}
Catalyst: IL6/IL6RA/gp130 (dimer)/JAK1/JAK1/LMO4/Hck {active} [integral to membrane]
Where:
  GRB2/SOS1/GAB family = complex of GAB family, SOS1, Grb2
  GAB family = any of GAB1, GAB2
  GRB2/SOS1/GAB family {active} = complex of SOS1, GAB family-active (A1BG) {active}, Grb2
  GAB family-active (A1BG) {active} = any of GAB1 {O4'-phospho-L-tyrosine}, GAB2 {O4'-phospho-L-tyrosine}
Evidence (PubMed): 15010462
Leads to: step 26

Reaction 26: Complex assembly
Inputs: GRB2/SOS1/GAB family {active} + SHP2 (PTPN11) {active, O4'-phospho-L-tyrosine}
Outputs: GRB2/SOS1/GAB family/SHP2 {active}
Catalyst: IL6/IL6RA/gp130 (dimer)/JAK1/JAK1/LMO4/Hck {active} [integral to membrane]
Where:
  GRB2/SOS1/GAB family/SHP2 {active} = complex of SOS1, GAB family-active (A1BG) {active}, SHP2 (PTPN11) {active, O4'-phospho-L-tyrosine}, Grb2
Evidence (PubMed): 15010462, 10409724
Leads to: step 27, step 30, MAPKKK cascade

Reaction 27: Complex assembly
Inputs: PI3K {form 2} [cytoplasm] + GRB2/SOS1/GAB family/SHP2 {active}
Outputs: GRB2/SOS1/GAB family/SHP2/PI3K {active}
Where:
  PI3K {form 2} = complex of P110-alpha (PIK3CA), PIK3R1
  GRB2/SOS1/GAB family/SHP2/PI3K {active} = complex of PIK3R1, SOS1, GAB family-active (A1BG) {active}, SHP2 (PTPN11) {active, O4'-phospho-L-tyrosine}, P110-alpha (PIK3CA) {active}, Grb2
Evidence (PubMed): 9632795
Leads to: step 28, MAPKKK cascade

Reaction 28
Inputs: Akt1
Outputs: Akt1 {active, O-phospho-L-serine at 473}
Catalyst: GRB2/SOS1/GAB family/SHP2/PI3K {active}
Evidence (PubMed): 12445202
Leads to: step 29

Reaction 29: Gene expression
Product: MCL1
Activators (+): Akt1 {active, O-phospho-L-serine at 473}
Evidence (PubMed): 12445202
Leads to: cell survival

Reaction 30: Gene expression
Product: A2M
Activators (+): STAT3 (dimer)/FOXO1 {active} [nucleus]
Inhibitors (-): GRB2/SOS1/GAB family/SHP2 {active}
Evidence (PubMed): 7678052, 9794795, 12456685

Reaction 31
Inputs: MKK6 (MAP2K6)
Outputs: MKK6 (MAP2K6) {active}
Catalyst: IL6/IL6RA/gp130 (dimer)/JAK1/JAK1/LMO4 {active, form 2} [integral to membrane]
Evidence (PubMed): 11727828
Leads to: step 32

Reaction 32
Inputs: p38alpha-beta
Outputs: p38alpha-beta-active (MAPK14) {active}
Catalyst: MKK6 (MAP2K6) {active}
Where:
  p38alpha-beta = any of p38 alpha (MAPK14), p38 beta (MAPK11)
  p38alpha-beta-active (MAPK14) {active} = any of p38 alpha (MAPK14) {active, O-phospho-L-threonine at 180, O4'-phospho-L-tyrosine at 182}, p38 beta (MAPK11) {active, O-phospho-L-threonine at 180, O4'-phospho-L-tyrosine at 182}
Evidence (PubMed): 11727828
Leads to: step 33

Reaction 33: Gene expression
Product: SOCS3
Activators (+): p38alpha-beta-active (MAPK14) {active}
Evidence (PubMed): 11727828

Reaction 34: Complex assembly
Inputs: gp130 (dimer)/JAK2/JAK2/LMO4 + 2 IL6/IL6RA
Outputs: IL6/IL6RA/gp130 (dimer)/JAK2/JAK2/LMO4 {active}
Location: integral to membrane
Where:
  gp130 (dimer)/JAK2/JAK2/LMO4 = complex of 2 gp130 (IL6ST), LMO4, 2 Jak2
  IL6/IL6RA/gp130 (dimer)/JAK2/JAK2/LMO4 {active} = complex of 2 gp130 (IL6ST) {active, O4'-phospho-L-tyrosine at 759, O4'-phospho-L-tyrosine at 767, O4'-phospho-L-tyrosine at 814, O4'-phospho-L-tyrosine at 905, O4'-phospho-L-tyrosine at 915}, 2 IL6RA, 2 Jak2 {active, O4'-phospho-L-tyrosine at 1007, O4'-phospho-L-tyrosine at 1008}, 2 IL6, LMO4
Evidence (PubMed): 2261637, 8272873, 2788034, 8272872, 15677447, 12829785, 8134389

Reaction 35: Complex assembly
Inputs: 2 IL6/IL6RA [integral to membrane] + gp130 (dimer)/TYK2/TYK2/LMO4
Outputs: IL6/IL6RA/gp130 (dimer)/TYK2/TYK2/LMO4 {active} [integral to membrane]
Inhibitors (-): PTPEC (PTPRE)
Where:
  gp130 (dimer)/TYK2/TYK2/LMO4 = complex of 2 Tyk2, 2 gp130 (IL6ST), LMO4
  IL6/IL6RA/gp130 (dimer)/TYK2/TYK2/LMO4 {active} = complex of 2 Tyk2 {active, O4'-phospho-L-tyrosine at 1054, O4'-phospho-L-tyrosine at 1055}, 2 gp130 (IL6ST) {active, O4'-phospho-L-tyrosine at 759, O4'-phospho-L-tyrosine at 767, O4'-phospho-L-tyrosine at 814, O4'-phospho-L-tyrosine at 905, O4'-phospho-L-tyrosine at 915}, 2 IL6RA, 2 IL6, LMO4
Evidence (PubMed): 2261637, 8272873, 2788034, 8272872, 12829785, 10859312

Reaction 36
Inputs: FOXO1 {active}
Outputs: FOXO1 {O-phospho-L-threonine at 24, O-phospho-L-serine at 256, O-phospho-L-serine at 319}
Location: nucleus
Catalyst: Akt1 {active, O-phospho-L-threonine at 308, O-phospho-L-serine at 473}
Evidence (PubMed): 12456685
Leads to: step 37

Reaction 37: Transport with reaction
Inputs: FOXO1 {O-phospho-L-threonine at 24, O-phospho-L-serine at 256, O-phospho-L-serine at 319} [nucleus]
Outputs: FOXO1 {inactive, O-phospho-L-threonine at 24, O-phospho-L-serine at 256, O-phospho-L-serine at 319} [cytoplasm]
Evidence (PubMed): 12456685

Reaction 38
Inputs: JUN/FOS
Outputs: JUN/FOS {active, form 2}
Location: nucleus
Activators (+): the process MAPKKK cascade
Where:
  JUN/FOS = complex of Jun, Fos
  JUN/FOS {active, form 2} = complex of Jun, Fos
Leads to: step 39, step 40

Reaction 39: Gene expression
Product: TIMP1
Activators (+): JUN/FOS {active, form 2} [nucleus] | STAT3 (dimer) {active, form 1} [nucleus]
Evidence (PubMed): 8559663

Reaction 40: Gene expression
Product: LBP
Activators (+): CEBPB | STAT3 (dimer) {active, form 1} [nucleus] | JUN/FOS {active, form 2} [nucleus]
Evidence (PubMed): 8668165

Genes (48): A1BG, A2M, AKT1, BCL2L1, CEBPB, CEBPD, CRP, FGG, FOS, FOXO1, GAB1, GAB2, GRB2, HCK, HSP90B1, IL6, IL6R, IL6ST, IRF1, JAK1, JAK2, JUN, JUNB, LBP, LMO4, MAP2K4, MAP2K6, MAPK11, MAPK14, MCL1, MITF, MYC, PIAS1, PIAS3, PIK3CA, PIK3R1, PRKCD, PTPN11, PTPRE, RAC1, SOCS3, SOS1, STAT1, STAT3, TIMP1, TNFSF11, TYK2, VAV1

These steps make up the pathway: IL6-mediated signaling events
NCI-Nature Pathway Interaction Database il6_7pathway

Outcomes:
- MAPKKK cascade: activators (+): GRB2/SOS1/GAB family/SHP2/PI3K {active}
- MAPKKK cascade: activators (+): GRB2/SOS1/GAB family/SHP2 {active}
- bone resorption: activators (+): RANKL (TNFSF11)
- cell cycle arrest: activators (+): Macrophage
- cell cycle arrest: activators (+): STAT3 (dimer) {active, form 1}
- cell survival: activators (+): MCL1
- cell survival: activators (+): STAT3 (dimer) {active, form 1}
- macrophage differentiation: activators (+): STAT3 (dimer) {active, form 1}